Pathway: NAD(+) biosynthesis
Organism: Geobacillus sp. (strain WCH70)

Class: Cofactor biosynthesis

Sub-pathway: deamido-NAD(+) from nicotinate D-ribonucleotide
Step 1 of 1: Probable nicotinate-nucleotide adenylyltransferase, gene nadD (GWCH70_2456), UniProt C5D4W0, EC 2.7.7.18
  nicotinate beta-D-ribonucleotide + ATP + H(+) = deamido-NAD(+) + diphosphate [RHEA:22860]
  Evidence for the pathway: by sequence model

Sub-pathway: quinolinate from iminoaspartate
Step 1 of 1: Quinolinate synthase, gene nadA (GWCH70_2529), UniProt C5D5F6, EC 2.5.1.72
  iminosuccinate + dihydroxyacetone phosphate => quinolinate + phosphate + 2 H2O + H(+) [RHEA:25888]
  Cofactors: [4Fe-4S] cluster
  Location: Cytoplasm
  Function: Catalyzes the condensation of iminoaspartate with dihydroxyacetone phosphate to form quinolinate.
  Evidence for the pathway: by sequence model
